Relations of Homo sapiens VTI1A in Comparative Toxicogenomics Database, through Pathway Commons
Gene-to-gene relations here were derived automatically, often by joining two papers through a shared chemical. They need not mean that one gene acts on the other.

VTI1A has its expression controlled by INS [PMID 28628672]; NOG [PMID 27188386].
VTI1A is affected by 3-isobutyl-1-methyl-7H-xanthine [PMID 28628672]; Aflatoxin B2 alpha [PMID 30157460]; Arsenic [PMID 25304211]; FR900359 [PMID 37730182]; Lactic Acid [PMID 30851411]; Resveratrol [PMID 23557933]; Vincristine [PMID 23649840]; aristolochic acid A [PMID 33212167]; atrazine [PMID 22378314]; benzo[a]pyrene [PMID 19770486, 20064835, 20106945, 21632981, 21715664, 26238291 and 1 more]; benzo[a]pyrene diol epoxide I [PMID 26238291]; bisphenol A [PMID 31601247]; bisphenol F [PMID 28628672]; cisplatin [PMID 27392435]; dexamethasone [PMID 28628672]; dorsomorphin [PMID 27188386]; doxorubicin [PMID 29803840]; indometacin [PMID 28628672]; irinotecan [PMID 18927307]; methylmercury chloride [PMID 28001369]; ozone [PMID 35430440]; p-chloromercuribenzoic acid [PMID 26272509, 27188386]; perfluorooctanoic acid [PMID 26879310]; phenylmercury acetate [PMID 26272509, 27188386]; sunitinib [PMID 31533062].
VTI1A is affected by valproic acid [PMID 23179753, 26272509, 27188386, 28001369].